A compound

Properties:
Formula: C17H22O3
Exact mass: 274.1569
Mol weight: 274.35

Classification:
Lipids > PR  Prenol lipids > PR01 Isoprenoids > PR0104 C20 isoprenoids (diterpenes) > PR010412 Podocarpane diterpenoids
Phytochemical compounds > Terpenoids > Diterpenoids (C20) > Podocarpanes

The compound described above: Podocarpic acid
KEGG compound C09171

Cross-references:
CAS: 5947-49-9
PubChem: 11363
LIPIDMAPS: LMPR0104120002
KNApSAcK: C00003474
NIKKAJI: J8.312G
